Pathway figure: Subnetwork of functional interactions of ESRP-target networks
Paper: Genome-Wide Determination of a Broad ESRP-Regulated Posttranscriptional Network by High-Throughput Sequencing. Kimberly A. Dittmar, et al. Mol Cell Biol. 2012 Apr;32(8):1468-1482. PMC3318588, Fig 8
Possible Homo sapiens genes, matched automatically to the figure's text: ATP2B4, GIT2, ARHGAP1, MYO6, EHMT2, EPHB4, RAPGEF2, GUSB, YAP1, GLMN

Caption: The subnetwork of functional interactions of ESRP-target networks. Circles represent genes of ESRP targets, while diamonds represent linker genes. FIs extracted from pathways are shown as solid lines, while predicted FIs based on the naïve Bayes classifier are shown as dashed lines. FIs involved in activation, expression regulation, or catalysis are shown with an arrowhead, while T bars indicate inhibition. (A) Detailed view of module 1, enriched for pathways related to cell-cell adhesion, including those for E-cadherin-based adherens junctions, tight junctions, and nectin-based adhesion components. (B) Detailed view of module 2, enriched for the Rho GTPase signaling pathway.
